Pathway: lipopolysaccharide biosynthesis
Organism: Oleidesulfovibrio alaskensis (strain ATCC BAA-1058 / DSM 17464 / G20) (Desulfovibrio alaskensis)

Class: Bacterial outer membrane biogenesis

Member: 3-deoxy-manno-octulosonate cytidylyltransferase, gene kdsB (Dde_3647), UniProt Q30V56, EC 2.7.7.38
  3-deoxy-alpha-D-manno-oct-2-ulosonate + CTP = CMP-3-deoxy-beta-D-manno-octulosonate + diphosphate [RHEA:23448]
  Location: Cytoplasm
  Evidence for the pathway: by sequence model
